Ortholog: DNA segregation ATPase FtsK/SpoIIIE, S-DNA-T family
KEGG ortholog K03466
Symbol: ftsK, spoIIIE

[Functional classification]
* KEGG Orthology (KO) > Brite Hierarchies > Protein families: genetic information processing > Chromosome and associated proteins
* Chromosome and associated proteins > Prokaryotic type > Chromosome partitioning proteins > Divisome proteins

[Genes in model organisms]
* Escherichia coli K-12 MG1655: ftsK
* Bacillus subtilis subsp. subtilis 168: spoIIIE, ytpS, yukB
* Mycobacterium tuberculosis H37Rv: ftsK
* Pseudomonas aeruginosa PAO1: ftsK

[Cross-references]
* COG: COG1674
* TC: 3.A.12

[References]
* Chen JC and Beckwith J. FtsQ, FtsL and FtsI require FtsK, but not FtsN, for co-localization with FtsZ during Escherichia coli cell division. Mol Microbiol 42:395-413 (2001) doi:10.1046/j.1365-2958.2001.02640.x
* Kennedy SP et al. Delayed activation of Xer recombination at dif by FtsK during septum assembly in Escherichia coli. Mol Microbiol 68:1018-28 (2008) doi:10.1111/j.1365-2958.2008.06212.x
